Pathway: tricarboxylic acid cycle
Organism: Xanthomonas campestris pv. campestris (strain B100)

Class: Carbohydrate metabolism

Sub-pathway: succinate from succinyl-CoA (ligase route)
Step 1 of 1: Succinate--CoA ligase [ADP-forming] subunit beta, gene sucC (xcc-b100_1096), UniProt B0RPQ9, EC 6.2.1.5
  succinyl-CoA + ADP + phosphate => succinate + ATP + CoA [RHEA:17661]
  succinyl-CoA + GDP + phosphate => GTP + succinate + CoA [RHEA:22120]
  Cofactors: Mg(2+)
  Evidence for the pathway: by sequence model
